Relations of Homo sapiens SYMPK in PhosphoSitePlus, through Pathway Commons

SYMPK has its phosphorylation controlled by MAPK3 [PMID 18452278, 18669648, 19413330, 19651622, 20363803, 20686112 and 15 more].